STK38 recognizes ufmylated histone H4 in response to DNA damage, leading to ATM activation (Human).
Organism: Homo sapiens
Type: Gene Ontology causal activity model

Activities:
1. UFM1 ligase activity, enabled by UFL1 [direct assay: PMID 30886146]
   input: H4C1 [PMID 30886146]
   occurs in: site of double-strand break [PMID 30886146]
   part of: protein ufmylation (part of DNA damage checkpoint signaling) [PMID 30886146]
   provides input for step 2 (STK38 ubiquitin-like protein reader activity) [direct assay: PMID 30886146]

2. ubiquitin-like protein reader activity, enabled by STK38 [direct assay: PMID 32537488]
   input: H4C1 [PMID 32537488]
   occurs in: site of double-strand break [PMID 32537488]
   part of: DNA damage checkpoint signaling [PMID 32537488]
   indirectly positively regulates (+) step 3 (ATM protein serine/threonine kinase activity) [direct assay: PMID 32537488]

3. protein serine/threonine kinase activity, enabled by ATM [direct assay: PMID 20096447, PMID 30886146]
   part of: DNA damage checkpoint signaling [PMID 30886146]

Gene products: ATM, H4C1, STK38, UFL1